Curated chemical-gene interactions, Comparative Toxicogenomics Database
Organism: Homo sapiens

The compound binds to protein:
- ESR1, ESR2 (PMID 11193391)

The compound results in increased activity of protein:
- NR1I3 (PMID 28927721)

Compound: isobutyl-4-hydroxybenzoate (MeSH C045922)
